HJV (Homo sapiens): relations recorded in Comparative Toxicogenomics Database

HJV is affected by 17beta-estradiol [PMID 20106945]; 2,3,7,8-tetrachlorodibenzodioxine [PMID 19770486, 20106945, 21215274, 26159488, 28213091, 32109520]; CGS 15943 [PMID 25633564]; Lasiocarpine [PMID 32234424]; N-Nitrosopyrrolidine [PMID 32234424]; O-methyleugenol [PMID 32234424]; Resveratrol [PMID 23557933]; Rosiglitazone [PMID 25572481]; Rutecarpine [PMID 25633564]; aflatoxin B1 [PMID 20106945, 22100608, 27153756]; arsenite(3-) [PMID 23974009]; benzo[a]pyrene [PMID 27901495, 32234424]; cyclosporin A [PMID 19770486, 20106945, 27989131]; dorsomorphin [PMID 25633564]; doxorubicin [PMID 29803840]; endosulfan [PMID 26159488]; paracetamol [PMID 29067470]; perfluorononanoic acid [PMID 32588087]; perfluorooctane-1-sulfonic acid [PMID 32588087]; rotenone [PMID 28374803, 29331484]; sodium arsenite [PMID 29301061]; sunitinib [PMID 31533062]; triclosan [PMID 30510588]; valproic acid [PMID 29154799].